The Golgi SNAP Receptor Complex, Member 1 (GOSR1) Family (TC 8.A.216)

Transporter Classification Database family. Class 8: Accessory Factors Involved in Transport; subclass 8.A: Auxiliary transport proteins.

The Golgi SNAP Receptor Complex, Member 1 (GOSR1) Family The proteins of this family are involved in transport from the ER to the Golgi apparatus as well as in intra-Golgi transport. GS28 belongs to a super-family of proteins called t-SNAREs or soluble NSF (N-ethylmaleimide-sensitive factor) attachment protein receptors. It may play a protective role against hydrogen peroxide induced cytotoxicity under glutathione depleted conditions in neuronal cells by regulating the intracellular ROS levels via inhibition of p38 MAPK (MAPK11, MAPK12, MAPK13 and MAPK14). It also participates in docking and fusion stages of ER to cis-Golgi transport. It plays an important physiological role in VLDL-transport vesicle-Golgi fusion and thus in VLDL delivery to the hepatic cis-Golgi.